MNXR184175: reaction in the MetaNetX namespace

Reaction: Chlorophyllide-e + 2 5'-deoxyadenosine + 2 H(+) + 2 L-methionine = CPD-18867 + 2 S-adenosyl-L-methionine + H2O
Mass and charge balanced.
Compounds:
- Chlorophyllide-e (MNXM1100979; seedM:cpd36140), C34H31MgN4O5*3, charge -1, SMILES [*]CC1=C2C=C3C(CC([*])[*])=C(C=O)C4=CC5=C(C(C)O)C(C)=C6C(C)=C7[C@@H](C)[C@H](CCC(=O)[O-])C8=C9CC(=O)C1=C9N2[Mg](N56)(N78)~N43
- 5'-deoxyadenosine (MNXM1103313; chebi:17319), C10H13N5O3, charge 0, SMILES C[C@H]1O[C@@H](N2C=NC3=C2N=CN=C3N)[C@H](O)[C@@H]1O
- H(+) (MNXM1; mnx:PROTON), H, charge 1, SMILES [H+]
- L-methionine (MNXM738804; chebi:57844), C5H11NO2S, charge 0, SMILES CSCC[C@H]([NH3+])C(=O)[O-]
- CPD-18867 (MNXM1101003; seedM:cpd36314), C34H33MgN4O4*3, charge -1, SMILES [*]CC1=C2C=C3C(CC([*])[*])=C(C)C4=CC5=C(C(C)O)C(C)=C6C(C)=C7[C@@H](C)[C@H](CCC(=O)[O-])C8=C9CC(=O)C1=C9N2[Mg](N56)(N78)~N43
- S-adenosyl-L-methionine (MNXM1363767; chebi:59789), C15H23N6O5S, charge 1, SMILES C[S+](CC[C@H]([NH3+])C(=O)[O-])C[C@H]1O[C@@H](N2C=NC3=C2N=CN=C3N)[C@H](O)[C@@H]1O
- H2O (WATER; mnx:WATER), H2O, charge 0, SMILES [H]O[H]

The same reaction in each source database:
- ModelSEED rxn41667: H2O + 2 S-Adenosyl-L-methionine + CPD-18867 = 2 L-Methionine + 2 H+ + 2 5'-Deoxyadenosine + Chlorophyllide-e
